Candidate Homo sapiens genes, from OCR of the figure and alias matching: SLC16A1, MCAT, MCPH1, BSG, HIF1A, CMA1, MCTS1, SLC16A4, SLC16A3

Caption: Schematic diagram of the mechanisms underlying preconditioning (PC)-induced ischemic tolerance. PC-evoked astrocytic activation induces CD147 expression via the P2X7 receptor/HIF-1α signaling pathway. This CD147 expression assists with the translocation of monocarboxylate transporter (MCT) 1 and MCT4 to the cell membrane, thereby promoting lactate release from astrocytes during severe ischemia; this effect likely plays a role in ischemic tolerance
Paper: Preconditioning-Induced Facilitation of Lactate Release from Astrocytes Is Essential for Brain Ischemic Tolerance. Yuri Hirayama, et al. eNeuro. 2024 Apr;11(4). PMC11064122, F8
Pathway figure: Mechanisms underlying preconditioning (PC)-induced ischemic tolerance
